A compound

[Properties]
Formula: C21H26O5
Exact mass: 358.1780
Mol weight: 358.43

[Classification]
Lipids > ST  Sterol lipids > ST02 Steroids > ST0203 C21 steroids (gluco/mineralocorticoids, progestogins) and derivatives
Anatomical Therapeutic Chemical (ATC) classification > A ALIMENTARY TRACT AND METABOLISM > A07 ANTIDIARRHEALS, INTESTINAL ANTIINFLAMMATORY/ANTIINFECTIVE AGENTS > A07E INTESTINAL ANTIINFLAMMATORY AGENTS > A07EA Corticosteroids acting locally > A07EA03 this compound
Anatomical Therapeutic Chemical (ATC) classification > H SYSTEMIC HORMONAL PREPARATIONS, EXCL. SEX HORMONES AND INSULINS > H02 CORTICOSTEROIDS FOR SYSTEMIC USE > H02A CORTICOSTEROIDS FOR SYSTEMIC USE, PLAIN > H02AB Glucocorticoids > H02AB07 this compound
Drug groups > Anti-inflammatory > DG01955  Corticosteroid > DG02068  Glucocorticoid > DG00094  this compound

Name of this compound: Prednisone
KEGG compound C07370
Also called: 1,2-Dehydrocortisone; 17,21-Dihydroxypregna-1,4-diene-3,11,20-trione

[Comment]
ATC code: A07EA03 H02AB07
Drug group: DG00094

[Cross-references]
CAS: 53-03-2
PubChem: 9574
LIPIDMAPS: LMST02030180
NIKKAJI: J4.137H
